Equation: N(6)-biotinyl-L-lysyl-[protein] + malonyl-[ACP] = N(6)-carboxybiotinyl-L-lysyl-[protein] + acetyl-[ACP]
Left side:
- N(6)-biotinyl-L-lysyl-[protein]: GENERIC:10505; reactive part N(6)-biotinyl-L-lysine residue (CHEBI:83144)
- malonyl-[ACP]: GENERIC:9623; reactive part O-(S-malonylpantetheine-4'-phosphoryl)-L-serine residue (CHEBI:78449)
Right side:
- N(6)-carboxybiotinyl-L-lysyl-[protein]: GENERIC:10506; reactive part carboxybiotinyl-L-lysine residue (CHEBI:83145)
- acetyl-[ACP]: GENERIC:9621; reactive part O-(S-acetylpantetheine-4'-phosphoryl)-L-serine residue (CHEBI:78446)
Reaction SMILES (left to right): *N[C@@H](CCCCNC(=O)CCCC[C@@H]1SC[C@]2([H])NC(=O)N[C@]12[H])C(*)=O.*N[C@@H](COP(=O)([O-])OCC(C)(C)[C@@H](O)C(=O)NCCC(=O)NCCSC(=O)CC(=O)[O-])C(*)=O>>*N[C@@H](CCCCNC(=O)CCCC[C@@H]1SC[C@]2([H])N(C(=O)[O-])C(=O)N[C@]12[H])C(*)=O.*N[C@@H](COP(=O)([O-])OCC(C)(C)[C@@H](O)C(=O)NCCC(=O)NCCSC(C)=O)C(*)=O
Status: approved, chemically balanced.

Enzymes curated in Swiss-Prot (2 proteins, 1 organisms):
- Malonomonas rubra: madC (O06926); madD (O06927)

Literature: PMID:11902724, PMID:9128730

Enzyme classification: EC 2.1.3.10, malonyl-S-ACP:biotin-protein carboxyltransferase
Cross-references: MetaCyc RXN-9775; KEGG R08936
Comment: Published in: "Stereochemical course of malonate decarboxylase in Malonomonas rubra has biotin decarboxylation with retention." Micklefield, J., Harris, K.J., Groger, S., Mocek, U., Hilbi, H., Dimroth, P. and Floss, H.G. J. Am. Chem. Soc. 117: 1153-1154 (1995).
Rhea entry RHEA:23028.
